# mothers against decapentaplegic homolog 1
KEGG ortholog K04676
Symbol: SMAD1

[Pathways]
- Hormone signaling (map04081)
- TGF-beta signaling pathway (map04350)
- Hippo signaling pathway (map04390)
- Hippo signaling pathway - fly (map04391)
- Signaling pathways regulating pluripotency of stem cells (map04550)
- Transcriptional misregulation in cancer (map05202)

[Genes in model organisms]
- Homo sapiens (human): SMAD1
- Mus musculus (house mouse): Smad1
- Drosophila melanogaster (fruit fly): Mad
- Caenorhabditis elegans (nematode): sma-3, sma-2
- Rattus norvegicus (rat): Smad1
- Danio rerio (zebrafish): smad1

[Cross-references]
- GO: 0070410

[References]
- Muller F et al. Characterization of zebrafish smad1, smad2 and smad5: the amino-terminus of smad1 and smad5 is required for specific function in the embryo. Mech Dev 88:73-88 (1999) doi:10.1016/s0925-4773(99)00173-2
- Larsson J and Karlsson S. The role of Smad signaling in hematopoiesis. Oncogene 24:5676-92 (2005) doi:10.1038/sj.onc.1208920
